Increase, DNA damage leads to Altered, Meiotic chromosome dynamics
Key event relationship 2381, AOP-Wiki
Upstream event: Increase, DNA damage
Downstream event: Altered, Meiotic chromosome dynamics

Part of:
- Deposition of ionizing energy leads to population decline via impaired meiosis (AOP 396)
- Deposition of ionising energy leads to population decline via pollen abnormal (AOP 435)